SBML model, repository wikipathways/SARS-CoV-2-WikiPathways: WP5148
Converted automatically from a diagram. The converter did not recognize some arrows, so a reaction below may stand for an inhibition or another kind of link.

Publication: PMID 32559343

Hypothetical pathway for complement-mediated inflammation of the pulmonary alveolus in COVID-19. AEC‐II=Type II alveolar epithelial cell, EC=endothelial cells and MC=monocytes.
[ARROW:id10478] Curved connections are not supported. [LINE:id17ed4807] Interaction is not connected [LINE:f16c5] Interaction is not connected [LINE:f3d1e] Interaction is not connected [STIMULATION:id10486] Invalid interaction type. [STIMULATION:ee449] Invalid interaction type. [STIMULATION:a6270] Invalid interaction type. [STIMULATION:id10482] Invalid interaction type. [STIMULATION:id10483] Invalid interaction type. [STIMULATION:ead7d] Invalid interaction type. [STIMULATION:d25f2] Invalid interaction type. [STIMULATION:b8fdf] Invalid interaction type. [STIMULATION:id10481] Invalid interaction type. [STIMULATION:ee8b6] Invalid interaction type. [STIMULATION:f7e7c] Invalid interaction type. [STIMULATION:a768e] Invalid interaction type. [Label:ec307] Label cannot be part of reaction. Tranforming to Unknown [Label:dc66a] Label cannot be part of reaction. Tranforming to Unknown [Label:ea5e0] Label cannot be part of reaction. Tranforming to Unknown [Label:fdbc3] Label cannot be part of reaction. Tranforming to Unknown [Label:eb79e] Label cannot be part of reaction. Tranforming to Unknown [:e7170] Shape can not be part of reaction. Tranforming to Unknown [:d2348] Shape can not be part of reaction. Tranforming to Unknown [:a52e2] Shape can not be part of reaction. Tranforming to Unknown [:b211a] Shape can not be part of reaction. Tranforming to Unknown [HeterodimerAssociationReaction:id10479] Reaction should contain at least 2 reactants. GraphId: id10479 [HeterodimerAssociationReaction:b43ea] Reaction should contain at least 2 reactants. GraphId: b43ea [HeterodimerAssociationReaction:id10484] Reaction should contain at least 2 reactants. GraphId: id10484 [HeterodimerAssociationReaction:c0c8b] Reaction should contain at least 2 reactants. GraphId: c0c8b [HeterodimerAssociationReaction:id10480] Reaction should contain at least 2 reactants. GraphId: id10480 [HeterodimerAssociationReaction:c9541] Reaction should contain at least 2 reactants. GraphId: c9541 [HeterodimerAssociationReaction:e064f] Reaction should contain at least 2 reactants. GraphId: e064f [HeterodimerAssociationReaction:c91ea] Reaction should contain at least 2 reactants. GraphId: c91ea [Complex:c9db3] Empty element is invalid

Compartments: comp_0 (size 1); default (size 1)

Species
- MASP2: symbol species_0; in default; initial 0; Ensembl ENSG00000009724
- SARS-CoV-2: symbol species_1; in default; initial 0
- ACE2 [comp_0]: symbol species_2; initial 0; Ensembl ENSG00000130234
- Collectin-11 [default]: symbol species_3; initial 0; UniProt F8WB29
- Cytokine storm: symbol species_4; in default; initial 0
- C7 [default]: symbol species_5; initial 0; Ensembl ENSG00000112936
- Ficolin-1 [default]: symbol species_6; initial 0; UniProt O00602 FCN1
- ACE2 [default]: symbol species_7; initial 0; Ensembl ENSG00000130234
- C3AR1 [comp_0]: symbol species_8; initial 0; Ensembl ENSG00000171860
- C8 [default]: symbol species_9; initial 0; GeneID 731
- C5AR1 [default]: symbol species_10; initial 0; Ensembl ENSG00000197405
- C9 [default]: symbol species_11; initial 0; Ensembl ENSG00000113600
- Collectin-11 [default]: symbol species_12; initial 0; UniProt F8WB29
- c7bcc: symbol species_13; in comp_0; initial 0
- C6 [default]: symbol species_14; initial 0; Ensembl ENSG00000039537
- Ficolin-1 [default]: symbol species_15; initial 0; UniProt O00602 FCN1
- species_16 [default]: initial 0
- C5b [default]: symbol species_17; initial 0; Ensembl ENSG00000106804
- f3f5b: symbol species_18; in default; initial 0
- C9 [default]: symbol species_19; initial 0; Ensembl ENSG00000113600
- C5AR1 [comp_0]: symbol species_20; initial 0; Ensembl ENSG00000197405
- species_21 [comp_0]: initial 0
- Coagulaton activation: symbol species_22; in default; initial 0
- Complement activation: symbol species_23; in default; initial 0
- bbc34: symbol species_24; in default; initial 0
- C3AR1 [default]: symbol species_25; initial 0; Ensembl ENSG00000171860
- C7 [default]: symbol species_26; initial 0; Ensembl ENSG00000112936
- Viral glycans: symbol species_27; in default; initial 0
- C5: symbol species_28; in default; initial 0; Ensembl ENSG00000106804
- C6 [default]: symbol species_29; initial 0; Ensembl ENSG00000039537
- C5b [default]: symbol species_30; initial 0; Ensembl ENSG00000106804
- C3: symbol species_31; in default; initial 0; Ensembl ENSG00000125730
- C8 [default]: symbol species_32; initial 0; GeneID 731
- c958a: symbol species_33; in comp_0; initial 0

Reactions
1. id10483: Complement activation => C3
2. id10482: MASP2 => Complement activation
3. a6270: Complement activation => c958a
4. b43ea: C5 => C5AR1 [comp_0]
5. b8fdf: Complement activation => C3
6. a768e: MASP2 => Coagulaton activation
7. id10484: C3 => C3AR1 [comp_0]
8. id10478 (catalysis): species_21 [comp_0] => f3f5b
9. d25f2: MASP2 => Complement activation
10. ee8b6: Viral glycans => SARS-CoV-2
11. id10486: species_16 [default] => Cytokine storm
12. id10481: Viral glycans => SARS-CoV-2
13. c91ea: SARS-CoV-2 => ACE2 [comp_0]
14. c0c8b: bbc34 => MASP2
15. id10479: SARS-CoV-2 => ACE2 [default]
16. ead7d: Complement activation => C5
17. ee449: Complement activation => c7bcc
18. id10480: f3f5b => MASP2
19. e064f: C5 => C5AR1 [comp_0]
20. f7e7c: Complement activation => C5
21. c9541: C3 => C3AR1 [comp_0]
22. cb91b (biochemical reaction): species_16 [default] => species_16 [default]
23. id10485 (biochemical reaction): species_16 [default] => species_16 [default]